MNXR204881: reaction in the MetaNetX namespace

Reaction: acyl carrier protein (MNXM1563620) + 1-(9Z-hexadecenoyl)-sn-glycero-3-phosphate (MNXM66496) = cis-hexadec-9-enoyl-[acyl-carrier protein] (n-C16:1) (MNXM1564011) + sn-glycerol 3-phosphate (MNXM66)
Not balanced or not checked.

The same reaction in each source database:
- VMH G3PAT161: cis-hexadec-9-enoyl-[acyl-carrier protein] (n-C16:1) + Glycerol 3-phosphate => acyl carrier protein + 1-hexadec-9-enoyl-sn-glycerol 3-phosphate
